RPS30A (SGD:S000004278)
GO-CAM causal activity model. Organism: Saccharomyces cerevisiae S288C.

Annotated activities:
- RPS30A acts in cytoplasmic translation [PMID 9559554]
- RPS30A has structural constituent of ribosome [PMID 9559554]
Other statements:
- RPS30A (located in cytoplasmic stress granule) [PMID 19470581]
- RPS30A (located in cytoplasmic stress granule) [PMID 26777405]
- RPS30A (part of cytosolic small ribosomal subunit) [PMID 9559554]